EC 4.1.2.38, benzoin aldolase (SABIO-RK enzyme)
Other names: 2-hydroxy-1,2-diphenylethanone benzaldehyde-lyase (benzaldehyde-forming); benzaldehyde lyase; 2-hydroxy-1,2-diphenylethanone benzaldehyde-lyase
Class: Lyases > Carbon-carbon lyases > Aldehyde-lyases

Reactions measured:
- Benzoin <-> 2 Benzaldehyde
- Anisoin <-> 2 4-Methoxybenzaldehyde
- 2 3,5-Dimethoxybenzaldehyde <-> (R)-3,3',5,5'-Tetramethoxy-benzoin
- 2 Benzaldehyde <-> (R)-Benzoin